The ELMOD3 (ELMOD3) Family (TC 9.B.456)

Transporter Classification Database family. Class 9: Incompletely Characterized Transport Systems; subclass 9.B: Putative transport proteins. 5 transport systems.

9.B.456.1.1  The ELMOD3 gene product of 381 aas and 3 putative TMSs between residues 210 and 300. When mutated, it causes hearing loss compared to controls (Liu et al. 2023). See family description for more details.
  Example: ELMOD3 of Homo sapiens
  Protein: AAI12325.1 - ELMOD3 protein - Homo sapiens - 3 TMS

9.B.456.1.2  ELMOD3 homologue of 376 aas and 2 or 3 TMSs, one N-terminal and one or two between residues 240 and 300.
  Example: ELMOD3 homolog of Trypanosoma vivax
  Protein: KAG8346099.1 - hypothetical protein TRVL_03069 - Trypanosoma vivax - 2 TMS

9.B.456.1.3  Uncharacterized protein of 318 aas and 3 - 5 TMSs in a 1 or 2 (residues 70 - 95) + 2 or 3 TMSs (residues 180, 220 and 270, respectiviely) arrangement.
  Example: UP of Solanum tuberosum (potato)
  Protein: KAH0723495.1 - hypothetical protein KY289_006539 - Solanum tuberosum - 2 TMS

9.B.456.1.4  ELMO domain-containing protein 2 of at least 2tMSs between residues 55 and 105.
  Example: ELMO domain protein of Trichinella spiralis
  Protein: KRY39365.1 - ELMO domain-containing protein 2 - Trichinella spiralis - 2 TMS

9.B.456.1.5  Uncharacterized protein of 322 aas and 2 - 3 TMSs between residues 170 and 270.
  Example: UP of Emiliania huxleyi
  Protein: XP_005764538.1 - hypothetical protein EMIHUDRAFT_213878 - Emiliania huxleyi CCMP1516